Reaction catalysed:
- 3',5'-cyclic AMP + H2O = AMP + H(+)
Rhea reactions: 3',5'-cyclic AMP + H2O = AMP + H(+) (RHEA:25277)
Cofactors recorded on its proteins: a divalent metal cation (25), Zn(2+) (13), Mg(2+) (13), Mn(2+) (13), Fe(2+) (4)
Pathways recorded on its proteins:
- Purine metabolism; 3',5'-cyclic AMP degradation; AMP from 3',5'-cyclic AMP (27)
- Purine metabolism; 3',5'-cyclic GMP degradation; GMP from 3',5'-cyclic GMP (1)

Swiss-Prot proteins (44 in 15 organisms):
- Caenorhabditis elegans: pde-4 (Q22000)
- Cavia porcellus (Guinea pig): PDE4A (O89085)
- Dictyostelium discoideum (Social amoeba): pdsA (P12019), regA (Q23917), Pde4 (Q86H13), pdeE (Q8MM62), pde7 (Q54HY0)
- Drosophila melanogaster (Fruit fly): Pde11 (Q9VJ79), dnc (Q9W4T4), dnc (P12252), dnc (Q9W4S9), dnc (Q8IRU4), Pde8 (Q6NNF2)
- Escherichia coli (strain K12): cpdA (P0AEW4)
- Escherichia coli O157:H7: cpdA (P0AEW5)
- Haemophilus influenzae (strain ATCC 51907 / DSM 11121 / KW20 / Rd): cpdA (P44685)
- Homo sapiens (Human): PDE11A (Q9HCR9), PDE4A (P27815), PDE4B (Q07343), PDE4C (Q08493), PDE4D (Q08499), PDE7A (Q13946), PDE7B (Q9NP56), PDE8A (O60658), PDE8B (O95263)
- Mus musculus (Mouse): Pde11a (P0C1Q2), Pde4a (O89084), Pde4c (Q3UEI1), Pde4d (Q01063), Pde7a (P70453), Pde7b (Q9QXQ1), Pde8a (O88502), Pde8b (E9Q4S1)
- Plasmodium falciparum (isolate 3D7): PDEbeta (Q8I6Z7)
- Pseudomonas aeruginosa: cpdA (D4P095)
- Rattus norvegicus (Rat): Pde11a (Q8VID6), Pde4a (P54748), Pde4b (P14646), Pde4c (P14644), Pde4d (P14270), Pde7a (O08593)
- Saccharomyces cerevisiae (strain ATCC 204508 / S288c) (Baker's yeast): PDE2 (P06776)
- Takifugu rubripes (Japanese pufferfish) (Fugu rubripes): pde11a (Q1KKS3)
- Vibrio vulnificus (strain CMCP6): cpdA (Q8DEI1)

This is EC 3.1.4.53, 3',5'-cyclic-AMP phosphodiesterase.
Other names: cAMP-specific PDE; cAMP-specific phosphodiesterase
Class: Hydrolases (EC 3.-.-.-) > Acting on ester bonds (EC 3.1.-.-) > Phosphoric diester hydrolases (EC 3.1.4.-)
Comments:
- Specific for 3',5'-cAMP and does not hydrolyze other nucleoside 3',5'-cyclic phosphates such as cGMP (cf. EC 3.1.4.17 and EC 3.1.4.35).
- It is involved in modulation of the levels of cAMP, which is a mediator in the processes of cell transformation and proliferation.
- Formerly EC 3.1.4.n1.
